Ligand: Ccl11
Organism: Mus musculus
Protein name: Eotaxin

Receptors in cell-cell communication lists:
- Ccr3 (Probable C-C chemokine receptor type 3): listed by Baccin 2020, Cain 2020, CellChatDB v2, CellTalkDB, ConnectomeDB2025, LIANA mouse consensus, NicheNet v1, OmniPath ligrecextra, Skelly 2018, Yuzwa 2016; CCL signalling; secreted signaling; KEGG: mmu04060; stimulation; Chemokine; secreted ligand; curators' verdict: not expressed; PMID 8687456, 11892090, 10854442, 15207250, 16339911, 8609214, 8642344, 8676064, 9276730, 9712872, 9169459, 10488147, 12149192, 25450766, 12761559, 24702154, 23597562, 10733106, 29281969, 10706854, 9005985, 10699158, 12218106, 24218476, 9207005, 22633458, 16102831
- Ackr2 (Atypical chemokine receptor 2): listed by Baccin 2020, Cain 2020, CellChatDB v2, CellTalkDB, ConnectomeDB2025, LIANA mouse consensus, NicheNet v1, OmniPath ligrecextra, Skelly 2018; CCL signalling; secreted signaling; inferred from the human pair; stimulation; Chemokine; secreted ligand; curators' verdict: incorrect; PMID 26740381, 9405404, 25297873, 22633458, 9364936, 16189514, 10699158
- Ackr4 (Atypical chemokine receptor 4): listed by Baccin 2020, Cain 2020, CellTalkDB, ConnectomeDB2025, LIANA mouse consensus, NicheNet v1, OmniPath ligrecextra, Skelly 2018, Yuzwa 2016; inferred from the human pair; predicted; stimulation; Chemokine; secreted ligand; curators' verdict: incorrect; PMID 10734104, 9364936, 16189514, 9405404, 26740381
- Ccr5 (C-C chemokine receptor type 5): listed by Baccin 2020, Cain 2020, CellTalkDB, ConnectomeDB2025, Ding 2016, LIANA mouse consensus, NicheNet v1, OmniPath ligrecextra, Yuzwa 2016; inferred from the human pair; stimulation; Chemokine; secreted ligand; curators' verdict: correct; PMID 11264152, 10477718, 9468473, 12964882, 9790730, 22633458, 16298345, 10477710, 10699158
- Cxcr3 (C-X-C chemokine receptor type 3): listed by Baccin 2020, Cain 2020, CellTalkDB, ConnectomeDB2025, LIANA mouse consensus, NicheNet v1, OmniPath ligrecextra, Skelly 2018, Yuzwa 2016; inferred from the human pair; stimulation; Chemokine; secreted ligand; curators' verdict: irrelevant; PMID 12884299, 9660793, 22633458
- Ccr2 (C-C chemokine receptor type 2): listed by Baccin 2020, Cain 2020, CellTalkDB, ConnectomeDB2025, LIANA mouse consensus, NicheNet v1, OmniPath ligrecextra; inferred from the human pair; stimulation; Chemokine; secreted ligand; curators' verdict: correct; PMID 11264152, 12554737, 15207250, 8530354, 7759884, 9115216, 12149192, 9276730, 22633458, 9336350, 9346309, 10699158, 9195948, 9312096
- Dpp4 (Dipeptidyl peptidase 4): listed by Ding 2016, LIANA mouse consensus, Yuzwa 2016
- Ackr1 (Atypical chemokine receptor 1): listed by CellChatDB v2, ConnectomeDB2025; CCL signalling; secreted signaling; inferred from the human pair; PMID 26740381, 15358176
- A0A0R4J0J4: listed by OmniPath ligrecextra; PMID 22633458, 13679391, 29637711, 15358176, 10699158, 26740381
- Ccr1 (C-C chemokine receptor type 1): listed by OmniPath ligrecextra; stimulation; PMID 8530354, 12381680, 11994538, 7545673, 9115216, 22633458, 9336350, 14991608, 10699158, 23846739
- Ccr10 (C-C chemokine receptor type 10): listed by OmniPath ligrecextra; stimulation; PMID 9364936, 10706668
- Ccr8 (C-C chemokine receptor type 8): listed by OmniPath ligrecextra; stimulation; PMID 21217759
- Ccr9 (C-C chemokine receptor type 9): listed by OmniPath ligrecextra; stimulation; PMID 32196115